A mathematical model

Component environment
  values: time = 0 minute
Component Pha
  values: Pha = 0.098, V_M2 = 0.6 per minute, alpha = 9, Glc = 10000 micromolar, K_2 = 0.2, K_a1 = 10000 micromolar, K_a2 = 10000 micromolar
  d(Pha)/dtime = V_1 * Z * (1 - Pha) / (K_1 * Z + 1 - Pha) - V_M2 * (1 + alpha * Glc / (K_a1 + Glc)) * Pha / (K_2 / (1 + Glc / K_a2) + Pha)
Component V_1
  values: V_M1 = 1.5 per minute, gamma = 9, K_a5 = 0.5 micromolar
  V_1 = V_M1 * (1 + gamma * (Z^4 / K_a5^4 + Z^4))
Component K_1
  values: K_11 = 0.1, K_a6 = 0.5 micromolar
  K_1 = K_11 / (1 + Z^4 / K_a6^4)
Component Z
  values: Z = 0.000179, k_f = 0.7 per minute, k = 10 per minute
  d(Z)/dtime = V_in - V_2i + V_3i + k_f * Y - k * Z
Component Y
  values: Y = 0.00122, k_f = 0.7 per minute
  d(Y)/dtime = V_2i - V_3i - k_f * Y
Component V_in
  values: v_0 = 1 micromolar per minute, v_1 = 5.7 micromolar per minute, beta = 0.3
  V_in = v_0 + v_1 * beta
Component V_2i
  values: v_M2i = 30 micromolar per minute, n = 2, K_2i = 0.5 micromolar
  V_2i = v_M2i * Z^n / (K_2i^n + Z^n)
Component V_3i
  values: v_M3i = 325 micromolar per minute, p = 4, m = 4, K_Ri = 1.7 micromolar, K_Ai = 0.46 micromolar
  V_3i = v_M3i * (Y^m / K_Ri^m + Y^n) * Z^p / (K_Ai^p + Z^p)

This is Model Status (CellML model, repository ModelEngineering/ExplorerSB).

Publication: PMID 11093832

Made in COR. Model a runs in OpenCell to recreate results from published paper but model b does not reproduce results. CellML files are based on equations 1-3 (a) and 1 and 4-8 (b).
ABSTRACT: Cytosolic calcium plays a crucial role as a second messenger in cellular signalling. Various cell types, including hepatocytes, display Ca(2+)oscillations when stimulated by an extracellular signal. However, the biological relevance of this temporal organization remains unclear. In this paper, we investigate theoretically the effect of Ca(2+)oscillations on a particular example of cell regulation: the phosphorylation-dephosphorylation cycle controlling the activation of glycogen phosphorylase in hepatocytes. By modelling periodic sinusoidal variations in the intracellular Ca(2+)concentration, we show that Ca(2+)oscillations reduce the threshold for the activation of the enzyme. Furthermore, as the activation of a given enzyme depends on the kinetics of its phosphorylation-dephosphorylation cycle, specificity can be encoded by the oscillation frequency. Finally, using a model for signal-induced Ca(2+)oscillations based on Ca(2+)-induced Ca(2+)release, we show that realistic Ca(2+)oscillations can potentiate the response to a hormonal stimulation. These results indicate that Ca(2+)oscillations in hepatocytes could contribute to increase the efficiency and specificity of cellular signalling, as shown experimentally for gene expression in lymphocytes (Dolmetsch et al., 1998).
The complete original paper reference is cited below:
Activation of the Liver Glycogen Phosphorylase by Ca2+ Oscillations: a Theoretical Study, David Gall et al, 2009, Activation of the Liver Glycogen Phosphorylase by Ca2+ Oscillations: a Theoretical Study , 207, 445-454. PubMed ID: 11093832